CH 5166623
Homo sapiens, Comparative Toxicogenomics Database, MeSH C561306

CH 5166623 metabolite results in increased activity of protein:
- AR (PMID 21308717)

CH 5166623 metabolite results in increased expression of protein:
- KLK3 (PMID 21308717)

CH 5166623 results in decreased expression of protein:
- KLK3 (PMID 21308717)

Interactions in context:
- CH 5166623 inhibits the reaction [Dihydrotestosterone results in increased activity of AR protein] (PMID 21308717)
- CH 5166623 inhibits the reaction [Metribolone affects the localization of AR protein] (PMID 21308717)

Effects on cell and tissue processes:
- CH 5166623 inhibits the reaction [Metribolone results in increased positive regulation of cell population proliferation], in Prostate, Cell Line, Tumor (PMID 21308717)
